The underlying mechanism of calycosin effects on signaling pathways and the induction of apoptosis in GC cells
Calycosin Induces Gastric Cancer Cell Apoptosis via the ROS-Mediated MAPK/STAT3/NF-κB Pathway. Yu Zhang, et al. Onco Targets Ther. 2021;14:2505-2517. PMC8053610, Figure 7

Schematic illustration of the underlying mechanism of calycosin effects on signaling pathways and the induction of apoptosis in GC cells.

Possible Homo sapiens genes, matched automatically to the figure's text: CDK2, CDH1, CDK6, CDK4, BAD, CTNNB1
